A biosynthetic gene cluster
Organism: Metarhizium anisopliae (NCBI taxon 5530)
Biosynthetic class: NRPS, Type I; PKS
Locus: GQ176852.1
Annotation: completeness unknown, quality questionable.

Genes, in cluster order
- ACS68551.1: eukaryotic aspartyl protease
- ACS68552.1: eEF-1B gamma subunit-like protein. predicted role: biosynthetic, additional; domains GST_N_3, GST_C
- ACS68553.1: alpha/beta hydrolase. predicted role: biosynthetic, additional; domains Abhydrolase_6, Peptidase_S9
- ACS68554.1: hybrid PKS-NRPS protein. predicted role: biosynthetic; domain order PKS_KS(Iterative-KS) - PKS_AT - PKS_DH - cMT - PKS_KR - PKS_PP - Condensation_LCL - AMP-binding - PP-binding - TD
- ACS68555.1: hypothetical protein
- ACS68556.1: major facilitator superfamily protein. predicted role: transport

References: PMID 20355253, doi:10.1021/jf061405r

This cluster makes NG-391 (MIBiG BGC0001026).

Compounds
- NG-391: C22H27NO7, 417.1788 Da; SMILES COC(=O)\C(=C\C)\C=C(/C)\C=C\C=C\C=C(/C)C(=O)[C@]12O[C@H]1[C@@](O)(CCO)NC2=O; bioactivity: cytotoxic; database ids npatlas:NPA04762